MNXR158907: 3R 3 Hydroxyoctanoyl acyl carrier proteinNADP oxidoreductase

Reaction: 3 Hydroxyoctanoyl acyl carrier protein + NADP(+) = 3 Oxooctanoyl acyl carrier protein + NADPH
Not balanced or not checked.

The same reaction in each source database:
- BiGG HOCR3 (3R 3 Hydroxyoctanoyl acyl carrier proteinNADP oxidoreductase): Nicotinamide adenine dinucleotide phosphate + 3 Hydroxyoctanoyl acyl carrier protein = H+ + Nicotinamide adenine dinucleotide phosphate - reduced + 3 Oxooctanoyl acyl carrier protein
